Ras GTPase-activating-like protein IQGAP1 (gene IQGAP1, UniProt P46940, HMDBP08471, locus 15q26.1); also called p195

Organism: Homo sapiens
Location: Cell membrane
General function: Involved in GTPase activator activity
Specific function: Binds to activated CDC42 but does not stimulate its GTPase activity. It associates with calmodulin. Could serve as an assembly scaffold for the organization of a multimolecular complex that would interface incoming signals to the reorganization of the actin cytoskeleton at the plasma membrane. May promote neurite outgrowth
Domains: IQ (PF00612), RasGAP; (PF00616), WW (PF00397), CH (PF00307), RasGAP_C (PF03836)

Associated metabolites:
Guanosine triphosphate

Gene Ontology:
Component: cell part; intracellular
Function: enzyme activator activity; nucleoside-triphosphatase regulator activity; enzyme regulator activity; gtpase regulator activity; small gtpase regulator activity; gtpase activator activity; ras gtpase activator activity; binding; protein binding
Process: regulation of cell communication; regulation of signal transduction; regulation of small gtpase mediated signal transduction; small gtpase mediated signal transduction; intracellular signal transduction; signal transduction; regulation of cellular process; regulation of biological process; biological regulation

References:
PMID 15489334, PMID 15592455, PMID 18669648, PMID 18691976, PMID 15302935, PMID 17081983, PMID 16964243, PMID 18083107, PMID 19534553, PMID 7584044, PMID 17853893, PMID 8051149, PMID 15355962, PMID 15695813, PMID 8670801